Curated chemical-gene interactions, Comparative Toxicogenomics Database
Organism: Caenorhabditis elegans

Interactions in context:
- the compound affects the activity of [UNC-49 protein alternative form binds to UNC-49 protein alternative form] (PMID 12642390)

Compound: Dieldrin (MeSH D004026)
